Regulon: IscR regulon
Organism: Yersinia pestis KIM
Source: RegPrecise 3
Regulator type: Transcription factor
Regulation mode: activator (repressor)
Size: 11 genes in 3 operons
Method: comparative genomics reconstruction; positions are relative to the first gene's start codon
Biological process: Iron-sulfur cluster biogenesis
Effector: Iron-sulfur cluster redox state
Regulator family: Rrf2
Regulator locus tag: y1333
Regulog: IscR - Enterobacteriales

Regulated operons:
Operon nfuA
  Site: ATAACCGACAAGAGTAGTCAACTAT at -37 (score 6.3)
  nfuA (y3903): NfuA Fe-S protein maturation
Operon erpA
  Site: GTACTTGAATGAAATACTCAGGTAT at -103 (score 6)
  erpA (y0801): ErpA, essential respiratory protein A / probable iron binding protein from the HesB_IscA_SufA family
Operon iscR-iscS-iscU-iscA-y1337-hscB-hscA-fdx-yfhJ
  Sites: ATAGTTGAGTGAATTACTAGGTTAA at -29 (score 5.3); ATAGTTGACTAAAACACTCAAGAAT at -4 (score 6.6)
  iscR (y1333): Iron-sulfur cluster regulator IscR
  iscS (y1334): Cysteine desulfurase (EC 2.8.1.7), IscS subfamily
  iscU (y1335): Iron-sulfur cluster assembly scaffold protein IscU
  iscA (y1336): Iron binding protein IscA for iron-sulfur cluster assembly
  y1337: hypothetical
  hscB (y1338): co-chaperone protein HscB
  hscA (y1339): Chaperone protein HscA
  fdx (y1340): ferredoxin, 2Fe-2S type, ISC system
  yfhJ (y1341): putative Fe-S cluster assembly protein
